(5-L-glutamyl)-L-amino acid (Saccharomyces cerevisiae): relations recorded in KEGG
The pairs below are inferred automatically from reactions and complexes. Any citations are for those, not for the pair itself.

(5-L-glutamyl)-L-amino acid is produced from L-alpha-amino acid; glutathione.